Caption: Pterostilbene biosynthetic pathway in Escherichia coli. The ×’s indicate that the gene is deleted. G6P, glucose 6-phosphate; F6P, fructose-6-phosphate; G3P, glyceraldehde-3-phosphate; Ru5P, ribulose-5-phosphate; X5P: xylulose-5-phosphate; R5P, ribose-5-phosphate; S7P, sedoheptulose-7-phosphate; PEP, phosphoenolpyruvate; E4P, D-erythrose-4-phosphate; DAHP, 3-deoxy-D-arabino-heptulosonate-7-phosphate; L-Tyr, L-tyrosine; L-DOPA: L-3,4-dihydroxyphenylalanine; galP, galactose permease gene; glk, glucokinase gene; zwf, glucose-6-phosphate dehydrogenase gene; tktA, transketolase 1 gene; talA, transaldolase A gene; aroF, aroG, aroH, DAHP synthase gene; hpaBC, p-hydroxyphenylacetate 3-hydroxylase gene; tal, tyrosine ammonia-lyase gene; 4cl, 4-coumarate:CoA ligase gene; sts, stilbene synthase gene; romt, resveratrol O-methyltransferase gene.
Paper: Enhanced Production of Pterostilbene in Escherichia coli Through Directed Evolution and Host Strain Engineering. Zhi-Bo Yan, et al. Front Microbiol. 2021;12:710405. PMC8530161, F1
Pathway figure: Enhanced Production of Pterostilbene in Escherichia coli Through Directed Evolution and Host Strain Engineering
